sae1 (ZFIN:ZDB-GENE-040625-21)
GO-CAM causal activity model. Organism: Danio rerio.

Annotated activities:
- sae1 acts causally upstream of or within protein sumoylation [PMID 23132242]
- sae1 acts causally upstream of or within hematopoietic stem cell homeostasis [PMID 23132242]
- sae1 acts causally upstream of or within definitive hemopoiesis [PMID 23132242]